Acsl5 (MGI:MGI:1919129)
GO-CAM causal activity model. Organism: Mus musculus.

Other statements:
- Acsl5 (located in mitochondrial inner membrane) [PMID 12865426]
- Acsl5 (located in mitochondrion (part of brain)) [PMID 14651853]
- Acsl5 (located in mitochondrion (part of heart)) [PMID 14651853]
- Acsl5 (located in mitochondrion (part of liver)) [PMID 14651853]
- Acsl5 (located in mitochondrion (part of metanephros)) [PMID 14651853]
- Acsl5 (located in mitochondrion) [PMID 18614015]